Glycolysis / Gluconeogenesis;Carbon fixation in Chlamydomonas reinhardtii
Subsystem of iRC1080, a genome-scale metabolic model of Chlamydomonas reinhardtii. It holds 8 reactions and 4 genes.

1. Phosphoglycerate kinase, flagellar, EC 2.7.2.3
   3-Phospho-D-glyceroyl phosphate + ADP <=> 3-Phospho-D-glycerate + ATP  (flagellum)

2. Phosphoglycerate kinase, chloroplast, EC 2.7.2.3
   3-Phospho-D-glyceroyl phosphate + ADP <=> 3-Phospho-D-glycerate + ATP  (chloroplast)
   Genes: CRv4_Au5_s22_g9800_t1

3. Phosphoglycerate kinase, EC 2.7.2.3
   3-Phospho-D-glycerate + ATP <=> 3-Phospho-D-glyceroyl phosphate + ADP  (cytosol)

4. Phosphoglycerate kinase, mitochondrial, EC 2.7.2.3
   3-Phospho-D-glyceroyl phosphate + ADP <=> 3-Phospho-D-glycerate + ATP  (mitochondria)

5. Pyruvate kinase, EC 2.7.1.40
   ADP + H+ + Phosphoenolpyruvate => ATP + Pyruvate  (cytosol)
   Genes: CRv4_Au5_s12_g3734_t1 or CRv4_Au5_s2_g9759_t1

6. Pyruvate kinase, flagellar, EC 2.7.1.40
   ADP + H+ + Phosphoenolpyruvate => ATP + Pyruvate  (flagellum)
   Genes: CRv4_Au5_s12_g3734_t1 or CRv4_Au5_s2_g9759_t1

7. Pyruvate kinase, mitochondrial, EC 2.7.1.40
   ADP + H+ + Phosphoenolpyruvate => ATP + Pyruvate  (mitochondria)
   Genes: CRv4_Au5_s12_g3734_t1 or CRv4_Au5_s2_g9759_t1

8. Triosephosphate isomerase, EC 5.3.1.1
   Dihydroxyacetone phosphate <=> Glyceraldehyde 3-phosphate  (chloroplast)
   Genes: CRv4_Au5_s1_g1557_t1